An enzyme

Reaction:
- 3-hydroxyphenylacetate + NAD(P)H + H+ + O2 = 2,5-dihydroxyphenylacetate + NAD(P)+ + H2O

Reactions in KEGG:
- 3-Hydroxyphenylacetate + Oxygen + NADH + H+ <=> Homogentisate + NAD+ + H2O (R02515)
- 3-Hydroxyphenylacetate + Oxygen + NADPH + H+ <=> Homogentisate + NADP+ + H2O (R02517)

Substrates:
- 3-hydroxyphenylacetate; NADH; NADPH; H+; O2

Products:
- 2,5-dihydroxyphenylacetate; NAD+; NADP+; H2O

Pathways:
- Styrene degradation (map00643)
- Microbial metabolism in diverse environments (map01120)

The enzyme described above: 3-hydroxyphenylacetate 6-hydroxylase
EC 1.14.13.63
Class: Oxidoreductases > Acting on paired donors, with incorporation or reduction of molecular oxygen > With NADH or NADPH as one donor, and incorporation of one atom of oxygen into the other donor
Systematic name: 3-hydroxyphenylacetate,NAD(P)H:oxygen oxidoreductase (6-hydroxylating)
Also called: 3-hydroxyphenylacetate 6-monooxygenase

Comment:
- 3-hydroxyphenylacetate 6-hydroxylase from Flavobacterium sp. is highly specific for 3-hydroxyphenylacetate and uses NADH and NADPH as electron donors with similar efficiency.

Orthologs:
- 3-hydroxyphenylacetate 6-hydroxylase (PHACB, CYP504B1, K10438)

History:
- EC 1.14.13.63 created 1999

References:
- Van Berkel WJ and Van Den Tweel WJ. Purification and characterisation of 3-hydroxyphenylacetate 6-hydroxylase: a novel FAD-dependent monooxygenase from a Flavobacterium species. Eur J Biochem 201:585-92 (1991) PMID:1935954
